Pathway figure: REACTIVE OXYGEN SPECIES, CELLULAR REDOX SYSTEMS AND APOPTOSIS
Paper: REACTIVE OXYGEN SPECIES, CELLULAR REDOX SYSTEMS AND APOPTOSIS. Magdalena L. Circu, et al. Free Radic Biol Med. ;48(6):749-762. PMC2823977, F1
Possible Homo sapiens genes, matched automatically to the figure's text: TRADD, TRAF2, FADD, BAX, ENDOG, FAS

Caption: Death receptor extrinsic pathway. The major death receptor pathways include Fas/FasL, TNF-R1/TNFα, and TRAIL-R1/TRAIL. Binding of ligands to respective receptors activates downstream signaling and the formation of death-inducing signaling complex. Activation of the NF-κB survival pathway enhances transcription of the anti-apoptotic proteins like FLIPL or MnSOD and apoptosis blockade. At high ROS and failure to activate NF-κB promotes ASK1/JNK activation that triggers cell apoptosis. Death receptor signaling is associated with caspase-8 activation that promotes apoptosis via activation of effector caspases (e.g. caspase-3) or engages mitochondrial apoptotic signaling via truncated Bid, leading to the release of apoptogenic factors such as cytochrome c into the cytosol. ASK1, apoptosis signal-regulating kinase 1; Apaf-1: apoptotic protease-activating factor-1; Bid, BH3-only pro-apoptotic protein; tBid, truncated form of Bid; casp 8, 9, active forms of caspases-8 and -9; cyt c: cytochrome c; FLIPL: FLICE inhibitory protein; FADD: Fas-associated death domain; FasL: Fas ligand; JNK: c-Jun N-terminal kinase; NF-κB: nuclear transcription factor kappa B; I B/NF-κB: the inactive form of NF-κB associated with its inhibitor; MnSOD: manganese superoxide dismutase; RIP1: receptor-interacting kinase1; ROS: reactive oxygen species; TNF-α: tumor necrosis factor-α; TNFR1: TNF receptor-1; TRAIL: TNF-related apoptosis-inducing ligand; TRAIL-R1: Trail receptor-1; TRADD: TNF receptor-associated death domain; TRAF-2: TNF receptor-associated factor-2.Mitochondrial intrinsic pathway. Various apoptotic stimuli (e.g. ROS) mediate permeabilization of the mitochondrial outer membrane and the release of pro-apoptotic proteins. Within the cytosol, cytochrome c together with Apaf-1, and dATP form the apoptosome complex to which the initiator procaspase-9 is recruited and activated. Caspase-9-catalyzed activation of the effector caspase-3 executes the final steps of apoptosis. Caspase activation is further enhanced through neutralization of caspase inhibitors by apoptogenic proteins like Smac/Diablo and Omi/HtrA2 that are released from the mitochondria. In addition, mitochondrial proteins such as AIF and endoG promote caspase-independent apoptosis through nuclear translocation and mediating genomic DNA fragmentation. Cyt c: cytochrome c; casp 9: activated caspase-9; Apaf-1: apoptotic protease activation factor-1; Smac/Diablo, second mitochondria-derived activator of caspases/direct IAP binding protein of low pI; Omi/HtrA2: high temperature requirement A2 serine protease; IAP: inhibitors of apoptosis proteins; AIF: apoptosis inducing factor; endoG, endonuclease G; Bax/Bak, pro-apoptotic proteins.
